Caption: Schematic representation of a model depicting the cellular impact of IRI-160AA on Karlodinium veneficum revealed by this study and previously reported molecular and physiological data [,,,]. In this model, IRI-160AA stimulated ROS production, inducing the formation of oxidative stress markers, methionine sulfoxide (MetO), and formylkynurenine (N′-formylkynurenine; NFK) in the cell pellets of the algicide treatment of K. veneficum. Cellular antioxidants also increased in response to ROS, including salicylic acid (SA), 3-hydroxybenzoic acid (3-HBA), proline, and B vitamins (riboflavin, thiamine, pyridoxal, nicotinic acid, and nicotinamide). Other compounds indicative of reactive oxygen species (ROS), DNA damage, and programmed cell death (PCD) that increased in the cell pellets included N-methyl-d-aspartic acid (NMDA), phenylalanine, and cyclo(phenylalanine-proline) (cFP). cFP can enter the cells by simple diffusion, or by the biosynthesis from phenylalanine and proline, where the pathway has not been fully characterized (indicated by “?” in the figure). The figure was created with BioRender.com.
Paper: Metabolomic Insights of the Effects of Bacterial Algicide IRI-160AA on Dinoflagellate Karlodinium veneficum. Yanfei Wang, et al. Metabolites. 2022 Apr;12(4):317. PMC9030264, F6
Pathway figure: Metabolomic Insights of the Effects of Bacterial Algicide IRI-160AA on Dinoflagellate Karlodinium veneficum
